Reaction: holo-SHMT (MNXM1100181) + L-serine (MNXM737787) = Enzyme-ligand complex (MNXM162296)
Not balanced or not checked.
Compounds:
- holo-SHMT (MNXM1100181; sabiorkM:31069)
- L-serine (MNXM737787; chebi:33384), C3H7NO3, charge 0, SMILES [NH3+][C@@H](CO)C(=O)[O-]
- Enzyme-ligand complex (MNXM162296; sabiorkM:29030)

The same reaction in each source database:
- SABIO-RK: L-Serine + holo-SHMT = Enzyme-ligand complex

Names: glycine hydroxymethyltransferase
EC numbers: 2.1.2.1 (glycine hydroxymethyltransferase)
Source identifiers: SABIO-RK 15048
MetaNetX MNXR172833
